Organism: Geobacillus thermodenitrificans

Sub-pathway: heme A from heme O
Step 1 of 1: Heme A synthase, gene ctaA, UniProt P94346, EC 1.17.99.9
  Fe(II)-heme o + 2 A + H2O => Fe(II)-heme a + 2 AH2 [RHEA:63388]
  Cofactors: heme b
  Location: Cell membrane; Multi-pass membrane protein
  Function: Catalyzes the conversion of heme O to heme A by two successive hydroxylations of the methyl group at C8. The first hydroxylation forms heme I, the second hydroxylation results in an unstable dihydroxymethyl group, which spontaneously dehydrates, resulting in the formyl group of heme A.
  Evidence for the pathway: curator inference (PMID:10052128)

Pathway: heme A biosynthesis (porphyrin-containing compound metabolism) in Geobacillus thermodenitrificans.
